Glycogen biosynthesis in Lacticaseibacillus paracasei (strain ATCC 334 / BCRC 17002 / CCUG 31169 / CIP 107868 / KCTC 3260 / NRRL B-441) (Lactobacillus paracasei)

Class: Glycan biosynthesis

Member: Glycogen synthase, gene glgA (LSEI_2037), UniProt Q036T0, EC 2.4.1.21
  [(1->4)-alpha-D-glucosyl](n) + ADP-alpha-D-glucose = [(1->4)-alpha-D-glucosyl](n+1) + ADP + H(+) [RHEA:18189]
  Function: Synthesizes alpha-1,4-glucan chains using ADP-glucose.
  Evidence for the pathway: by sequence model
Member: Glucose-1-phosphate adenylyltransferase, gene glgC (LSEI_2039), UniProt Q036S8, EC 2.7.7.27
  alpha-D-glucose 1-phosphate + ATP + H(+) = ADP-alpha-D-glucose + diphosphate [RHEA:12120]
  Evidence for the pathway: by sequence model
